nicotinamide N-oxide
Homo sapiens, Comparative Toxicogenomics Database, MeSH C037645

Interactions in context:
- nicotinamide N-oxide analog binds to and results in decreased activity of CXCR2 protein (PMID 16182534)

Effects on cell and tissue processes:
- [shuanghuang shengbai affects pyridine metabolic process] which affects the abundance of nicotinamide N-oxide, in Lung, Cell Line, Tumor (PMID 36933457)
- [shuanghuang shengbai affects pyridine metabolic process] which affects the abundance of nicotinamide N-oxide, in Lung, Cell Line, Tumor, Serum (PMID 36933457)
